Biosynthesis of canucin A, canucin B in Streptomyces canus

Organism: Streptomyces canus (NCBI taxon 58343)
Biosynthetic class: ribosomal, RiPP
Locus: KQ948669.1, positions 284500-291500. Evidence linking the locus to the compound: Gene expression correlated with compound production
Annotation: completeness unknown, quality questionable.

Compounds
- canucin A
- canucin B

Genes, in cluster order
- AQJ46_36780 (KUN61407.1): hypothetical protein. predicted role: biosynthetic, additional; domain order TauD
- AQJ46_36785 (KUN61408.1): hypothetical protein. predicted role: biosynthetic; domains PF13471
- AQJ46_36790 (KUN61409.1): hypothetical protein. predicted role: biosynthetic, additional; domains Lasso_Fused_RRE, Stand_Alone_Lasso_RRE, PF05402
- AQJ46_36795 (KUN61410.1): hypothetical protein. predicted role: biosynthetic; domains Asn_synthase
- AQJ46_36800 (KUN61411.1): hypothetical protein. predicted role: other
- AQJ46_36805 (KUN61444.1): histidine kinase. predicted role: regulatory
- AQJ46_36810 (KUN61412.1): LuxR family transcriptional regulator. predicted role: regulatory

References: PMID 30617293